Rnase10 (MGI:MGI:1922269)
Organism: Mus musculus
Type: Gene Ontology causal activity model

Annotated activities:
- Rnase10 acts causally upstream of or within single fertilization [genetic interaction: PMID 21084446]
- Rnase10 acts causally upstream of or within epithelial cell morphogenesis (occurs in epididymis) [genetic interaction: PMID 21084446]
- Rnase10 acts causally upstream of or within male gonad development [genetic interaction: PMID 21084446]
- Rnase10 acts causally upstream of or within seminiferous tubule development [genetic interaction: PMID 21084446]
Other statements:
- Rnase10 has no recorded location [no data found: GO_REF:0000015]